A microbial biotransformation rule
Aerobic Likelihood: Neutral
EAWAG-BBD Reaction(s):
- (2Z)-5-Carboxy-2-sulfanylpent-2-enoyl-CoA (CC(C)(COP(O)(=O)OP(O)(=O)OCC1OC(C(O)C1OP(O)(O)=O)n1cnc2c(N)ncnc12)C(O)C(=O)NCCC(=O)NCCSC(=O)C(\S)=C\CC([O-])=O) + OH- => 2-Oxoglutaryl-CoA (CC(C)(COP(O)(=O)OP(O)(=O)OCC1OC(C(O)C1OP(O)(O)=O)n1cnc2c(N)ncnc12)C(O)C(=O)NCCC(=O)NCCSC(=O)C(=O)CCC([O-])=O) + HS-; catalysed by thiol hydrolase (EC 3.13.1.-); reference: Bambauer A, Rainey FA, Stackebrandt E, Winter J. Arch Microbiol (1998) 169(4): 293-302.
Comments:
The reaction assigned to this rule produces an enol product. This quickly spontaneously tautomerizes to the keto form, thus the keto form is shown in this rule. CoA ligation to the carboxyl group adjacent to the thiol occurs prior to the reaction but is bypassed in this rule for simplification.

Rule bt0326: ene-Thiol CoA -> Keto CoA.